MNXR183142: reaction in the MetaNetX namespace

Reaction: CMP + (Gal)2(GalNAc)3(Neu5Ac)2(Neu5Gc)1(Ser/Thr)1 = CMP-N-acetyl-beta-neuraminate + (Gal)2(GalNAc)3(Neu5Ac)1(Neu5Gc)1(Ser/Thr)1
Not balanced or not checked.
Compounds:
- CMP (MNXM1103302; chebi:60377), C9H12N3O8P, charge -2, SMILES NC1=NC(=O)N([C@@H]2O[C@H](COP(=O)([O-])[O-])[C@@H](O)[C@H]2O)C=C1
- (Gal)2(GalNAc)3(Neu5Ac)2(Neu5Gc)1(Ser/Thr)1 (MNXM174010; seedM:cpd21653)
- CMP-N-acetyl-beta-neuraminate (MNXM1103953; chebi:57812), C20H29N4O16P, charge -2, SMILES CC(=O)N[C@H]1[C@H]([C@H](O)[C@H](O)CO)O[C@](OP(=O)([O-])OC[C@H]2O[C@@H](N3C=CC(N)=NC3=O)[C@H](O)[C@@H]2O)(C(=O)[O-])C[C@@H]1O
- (Gal)2(GalNAc)3(Neu5Ac)1(Neu5Gc)1(Ser/Thr)1 (MNXM174009; seedM:cpd21654)

The same reaction in each source database:
- ModelSEED rxn39678: CMP-N-acetylneuraminate + (Gal)2(GalNAc)3(Neu5Ac)1(Neu5Gc)1(Ser/Thr)1 = CMP + (Gal)2(GalNAc)3(Neu5Ac)2(Neu5Gc)1(Ser/Thr)1
